Pathway: N-acetylneuraminate degradation
Organism: Clostridium tetani (strain Massachusetts / E88)

Class: Amino-sugar metabolism

Sub-pathway: D-fructose 6-phosphate from N-acetylneuraminate
Step 5 of 5: Glucosamine-6-phosphate deaminase, gene nagB (CTC_02631), UniProt Q890L6, EC 3.5.99.6
  alpha-D-glucosamine 6-phosphate + H2O = beta-D-fructose 6-phosphate + NH4(+) [RHEA:12172]
  Function: Catalyzes the reversible isomerization-deamination of glucosamine 6-phosphate (GlcN6P) to form fructose 6-phosphate (Fru6P) and ammonium ion.
  Evidence for the pathway: by sequence model
